Slc29a2
Organism: Mus musculus
Protein name: Equilibrative nucleoside transporter 2

Ligands in cell-cell communication lists:
Adenine: listed by MEBOCOST; metabolite transporter
Adenosine: listed by MEBOCOST; metabolite transporter
Cytidine: listed by MEBOCOST; metabolite transporter
Cytosine: listed by MEBOCOST; metabolite transporter
Deoxyadenosine: listed by MEBOCOST; metabolite transporter
Deoxycytidine: listed by MEBOCOST; metabolite transporter
Deoxyguanosine: listed by MEBOCOST; metabolite transporter
Deoxyinosine: listed by MEBOCOST; metabolite transporter
Deoxyuridine: listed by MEBOCOST; metabolite transporter
Guanine: listed by MEBOCOST; metabolite transporter
Guanosine: listed by MEBOCOST; metabolite transporter
Hypoxanthine: listed by MEBOCOST; metabolite transporter
Inosine: listed by MEBOCOST; metabolite transporter
Thymidine: listed by MEBOCOST; metabolite transporter
Thymine: listed by MEBOCOST; metabolite transporter
Uracil: listed by MEBOCOST; metabolite transporter
Uridine: listed by MEBOCOST; metabolite transporter